RHEA:11352: acetate kinase (part 2 of 2)

Enzyme classification: EC 2.7.2.1, acetate kinase
Equation: acetate + ATP = acetyl phosphate + ADP
Left side:
- acetate: CHEBI:30089; formula C2H3O2, charge -1; SMILES CC(=O)[O-]
- ATP [ATP(4−)]: CHEBI:30616; formula C10H12N5O13P3, charge -4; SMILES Nc1ncnc2c1ncn2[C@@H]1O[C@H](COP(=O)([O-])OP(=O)([O-])OP(=O)([O-])[O-])[C@@H](O)[C@H]1O
Right side:
- acetyl phosphate [acetyl phosphate(2−)]: CHEBI:22191; formula C2H3O5P, charge -2; SMILES CC(=O)OP(=O)([O-])[O-]
- ADP [ADP(3−)]: CHEBI:456216; formula C10H12N5O10P2, charge -3; SMILES Nc1ncnc2c1ncn2[C@@H]1O[C@H](COP(=O)([O-])OP(=O)([O-])[O-])[C@@H](O)[C@H]1O
Reaction SMILES (left to right): CC(=O)[O-].NC1=NC=NC2=C1N=CN2[C@@H]1O[C@H](COP(=O)([O-])OP(=O)([O-])OP(=O)([O-])[O-])[C@@H](O)[C@H]1O>>CC(=O)OP(=O)([O-])[O-].NC1=NC=NC2=C1N=CN2[C@@H]1O[C@H](COP(=O)([O-])OP(=O)([O-])[O-])[C@@H](O)[C@H]1O
Status: approved, chemically balanced.
Gene Ontology function: GO:0008776 acetate kinase activity
Cross-references: EcoCyc ACETATEKIN-RXN; MetaCyc ACETATEKIN-RXN; KEGG R00315

- Micrococcus luteus (strain ATCC 4698 / DSM 20030 / JCM 1464 / CCM 169 / CCUG 5858 / IAM 1056 / NBRC 3333 / NCIMB 9278 / NCTC 2665 / VKM Ac-2230) (Micrococcus lysodeikticus): ackA, Acetate kinase (C5C8D9; by sequence model)
- Microcystis aeruginosa (strain NIES-843 / IAM M-2473): ackA, Acetate kinase (B0JMT8; by sequence model)
- Moorella thermoacetica (strain ATCC 39073 / JCM 9320): ackA, Acetate kinase (Q2RJY3; by sequence model)
- Mycobacterium avium (strain 104): ackA, Acetate kinase (A0QLU8; by sequence model)
- Mycobacterium bovis (strain ATCC BAA-935 / AF2122/97): ackA, Acetate kinase (P63410; by sequence model)
- Mycobacterium marinum (strain ATCC BAA-535 / M): ackA, Acetate kinase (B2HPZ3; by sequence model)
- Mycobacterium sp. (strain JLS): ackA, Acetate kinase (A3PTW3; by sequence model)
- Mycobacterium sp. (strain KMS): ackA, Acetate kinase (A1UAA8; by sequence model)
- Mycobacterium sp. (strain MCS): ackA, Acetate kinase (Q1BEM5; by sequence model)
- Mycobacterium tuberculosis (strain ATCC 25618 / H37Rv): ackA, Acetate kinase (P9WQH1; by sequence model)
- Mycobacterium tuberculosis (strain CDC 1551 / Oshkosh): ackA, Acetate kinase (P9WQH0; by sequence model)
- Mycolicibacterium gilvum (strain PYR-GCK) (Mycobacterium gilvum (strain PYR-GCK)): ackA, Acetate kinase (A4T166; by sequence model)
- Mycolicibacterium paratuberculosis (strain ATCC BAA-968 / K-10) (Mycobacterium paratuberculosis): ackA, Acetate kinase (Q73T33; by sequence model)
- Mycolicibacterium smegmatis (strain ATCC 700084 / mc(2)155) (Mycobacterium smegmatis): ackA, Acetate kinase (A0QQK1; by sequence model)
- Mycolicibacterium vanbaalenii (strain DSM 7251 / JCM 13017 / BCRC 16820 / KCTC 9966 / NRRL B-24157 / PYR-1) (Mycobacterium vanbaalenii): ackA, Acetate kinase (A1T2Y9; by sequence model)
- Mycoplasma capricolum subsp. capricolum (strain California kid / ATCC 27343 / NCTC 10154): ackA, Acetate kinase (Q49113; by sequence model)
- Mycoplasma mycoides subsp. mycoides SC (strain CCUG 32753 / NCTC 10114 / PG1): ackA, Acetate kinase (Q6MTX5; by sequence model)
- Mycoplasmoides gallisepticum (strain R(low / passage 15 / clone 2)) (Mycoplasma gallisepticum): ackA, Acetate kinase (Q7NAZ6; by sequence model)
- Mycoplasmoides genitalium (strain ATCC 33530 / DSM 19775 / NCTC 10195 / G37) (Mycoplasma genitalium): ackA, Acetate kinase (P47599; by sequence model)
- Mycoplasmoides pneumoniae (strain ATCC 29342 / M129 / Subtype 1) (Mycoplasma pneumoniae): ackA, Acetate kinase (P75245; by sequence model)
- Mycoplasmopsis pulmonis (strain UAB CTIP) (Mycoplasma pulmonis): ackA, Acetate kinase (Q98QX2; by sequence model)
- Natranaerobius thermophilus (strain ATCC BAA-1301 / DSM 18059 / JW/NM-WN-LF): ackA, Acetate kinase (B2A8I5; by sequence model)
- Neisseria meningitidis serogroup A / serotype 4A (strain DSM 15465 / Z2491): ackA2, Acetate kinase 2 (Q9JT07; by sequence model); ackA1, Acetate kinase 1 (Q9JTM0; by sequence model)
- Neisseria meningitidis serogroup B (strain ATCC BAA-335 / MC58): ackA1, Acetate kinase 1 (Q9JYM1; by sequence model); ackA2, Acetate kinase 2 (Q9K0X1; by sequence model)
- Neurospora crassa (strain ATCC 24698 / 74-OR23-1A / CBS 708.71 / DSM 1257 / FGSC 987): B12J7.040, Probable acetate kinase (Q7SH17; by sequence model)
- Nitratidesulfovibrio vulgaris (strain ATCC 29579 / DSM 644 / CCUG 34227 / NCIMB 8303 / VKM B-1760 / Hildenborough) (Desulfovibrio vulgaris): ackA, Acetate kinase (Q726S6; by sequence model)
- Nitratidesulfovibrio vulgaris (strain DP4) (Desulfovibrio vulgaris): ackA, Acetate kinase (A1VAA0; by sequence model)
- Nitratidesulfovibrio vulgaris (strain DSM 19637 / Miyazaki F) (Desulfovibrio vulgaris): ackA, Acetate kinase (B8DMG5; by sequence model)
- Nitrobacter hamburgensis (strain DSM 10229 / NCIMB 13809 / X14): ackA, Acetate kinase (Q1QPW6; by sequence model)
- Nocardia farcinica (strain IFM 10152): ackA, Acetate kinase (Q5YNP4; by sequence model)
- Nostoc punctiforme (strain ATCC 29133 / PCC 73102): ackA, Acetate kinase (B2J068; by sequence model)
- Nostoc sp. (strain PCC 7120 / SAG 25.82 / UTEX 2576): ackA, Acetate kinase (Q8YU00; by sequence model)
- Oceanobacillus iheyensis (strain DSM 14371 / CIP 107618 / JCM 11309 / KCTC 3954 / HTE831): ackA, Acetate kinase (Q8EPB9; by sequence model)
- Oleidesulfovibrio alaskensis (strain ATCC BAA-1058 / DSM 17464 / G20) (Desulfovibrio alaskensis): ackA, Acetate kinase (Q30WB0; by sequence model)
- Onion yellows phytoplasma (strain OY-M): ackA, Acetate kinase (Q6YR57; by sequence model)
- Parabacteroides distasonis (strain ATCC 8503 / DSM 20701 / CIP 104284 / JCM 5825 / NCTC 11152): ackA, Acetate kinase (A6LHA9; by sequence model)
- Pasteurella multocida (strain Pm70): ackA, Acetate kinase (P57866; by sequence model)
- Pectobacterium atrosepticum (strain SCRI 1043 / ATCC BAA-672) (Erwinia carotovora subsp. atroseptica): ackA, Acetate kinase (Q6D2Q6; by sequence model)
- Pectobacterium carotovorum subsp. carotovorum (strain PC1): ackA, Acetate kinase (C6DA54; by sequence model)
- Phocaeicola vulgatus (strain ATCC 8482 / DSM 1447 / JCM 5826 / CCUG 4940 / NBRC 14291 / NCTC 11154) (Bacteroides vulgatus): ackA, Acetate kinase (A6KXS0; by sequence model)
- Photobacterium profundum (strain SS9): ackA2, Acetate kinase 2 (Q6LLD4; by sequence model); ackA1, Acetate kinase 1 (Q6LNF6; by sequence model)
- Photorhabdus laumondii subsp. laumondii (strain DSM 15139 / CIP 105565 / TT01) (Photorhabdus luminescens subsp. laumondii): ackA, Acetate kinase (Q7N2I1; by sequence model)
- Phytoplasma australiense: ackA, Acetate kinase (B1V924; by sequence model)
- Phytoplasma mali (strain AT): ackA, Acetate kinase (B3QZW9; by sequence model)
- Porphyromonas gingivalis (strain ATCC 33277 / DSM 20709 / CIP 103683 / JCM 12257 / NCTC 11834 / 2561): ackA, Acetate kinase (B2RK02; by sequence model)
- Porphyromonas gingivalis (strain ATCC BAA-308 / W83): ackA, Acetate kinase (Q7MVI0; by sequence model)
- Proteus mirabilis (strain HI4320): ackA, Acetate kinase (B4EZD9; by sequence model)
- Protochlamydia amoebophila (strain UWE25): ackA, Acetate kinase (Q6MBG3; by sequence model)
- Pseudarthrobacter chlorophenolicus (strain ATCC 700700 / DSM 12829 / CIP 107037 / JCM 12360 / KCTC 9906 / NCIMB 13794 / A6) (Arthrobacter chlorophenolicus): ackA, Acetate kinase (B8HF37; by sequence model)
- Pseudomonas aeruginosa (strain ATCC 15692 / DSM 22644 / CIP 104116 / JCM 14847 / LMG 12228 / 1C / PRS 101 / PAO1): ackA, Acetate kinase (Q9I5A4; by sequence model)
- Pseudomonas aeruginosa (strain LESB58): ackA, Acetate kinase (B7UYA0; by sequence model)
- Pseudomonas aeruginosa (strain UCBPP-PA14): ackA, Acetate kinase (Q02HZ4; by sequence model)
- Pseudomonas paraeruginosa (strain DSM 24068 / PA7) (Pseudomonas aeruginosa (strain PA7)): ackA, Acetate kinase (A6VAE3; by sequence model)
- Pseudothermotoga lettingae (strain ATCC BAA-301 / DSM 14385 / NBRC 107922 / TMO) (Thermotoga lettingae): ackA, Acetate kinase (A8F3X9; by sequence model)
- Rhizobium meliloti (Ensifer meliloti) (Sinorhizobium meliloti): ackA, Acetate kinase (Q9X449; by sequence model)
- Rhizobium meliloti (strain 1021) (Ensifer meliloti) (Sinorhizobium meliloti): ackA, Acetate kinase (P58382; by sequence model)
- Rhodopseudomonas palustris (strain ATCC BAA-98 / CGA009): ackA, Acetate kinase (Q6N143; by sequence model)
- Rhodopseudomonas palustris (strain TIE-1): ackA, Acetate kinase (B3QA57; by sequence model)
- Rickettsia akari (strain Hartford): ackA, Acetate kinase (A8GM71; by sequence model)
- Rickettsia felis (strain ATCC VR-1525 / URRWXCal2) (Rickettsia azadi): ackA, Acetate kinase (Q4UNB0; by sequence model)
- Rickettsia prowazekii (strain Madrid E): ackA, Acetate kinase (Q9ZE38; by sequence model)
- Rickettsia typhi (strain ATCC VR-144 / Wilmington): ackA, Acetate kinase (Q68XX8; by sequence model)
- Rippkaea orientalis (strain PCC 8801 / RF-1) (Cyanothece sp. (strain PCC 8801)): ackA, Acetate kinase (B7K4D0; by sequence model)
- Ruminiclostridium cellulolyticum (strain ATCC 35319 / DSM 5812 / JCM 6584 / H10) (Clostridium cellulolyticum): ackA, Acetate kinase (B8I447; by sequence model)
- Salmonella typhi: eutP, Probable acetate kinase EutP (P0A209; physiological direction left-to-right and right-to-left; by similarity); ackA, Acetate kinase (P63412; by sequence model)
- Serratia proteamaculans (strain 568): ackA, Acetate kinase (A8GH24; by sequence model)
- Shewanella amazonensis (strain ATCC BAA-1098 / SB2B): ackA, Acetate kinase (A1S5P6; by sequence model)
- Shewanella baltica (strain OS155 / ATCC BAA-1091): ackA, Acetate kinase (A3D600; by sequence model)
- Shewanella baltica (strain OS185): ackA, Acetate kinase (A6WPT9; by sequence model)
- Shewanella baltica (strain OS195): ackA, Acetate kinase (A9L605; by sequence model)
- Shewanella baltica (strain OS223): ackA, Acetate kinase (B8EEJ1; by sequence model)
- Shewanella frigidimarina (strain NCIMB 400): ackA, Acetate kinase (Q080J4; by sequence model)
- Shewanella loihica (strain ATCC BAA-1088 / PV-4): ackA, Acetate kinase (A3QFL1; by sequence model)
- Shewanella oneidensis (strain ATCC 700550 / JCM 31522 / CIP 106686 / LMG 19005 / NCIMB 14063 / MR-1): ackA, Acetate kinase (Q8ED55; by sequence model)
- Shewanella pealeana (strain ATCC 700345 / ANG-SQ1): ackA, Acetate kinase (A8H356; by sequence model)
- Shewanella putrefaciens (strain CN-32 / ATCC BAA-453): ackA, Acetate kinase (A4Y819; by sequence model)
- Shewanella sp. (strain ANA-3): ackA, Acetate kinase (A0KVG7; by sequence model)
- Shewanella sp. (strain MR-4): ackA, Acetate kinase (Q0HK48; by sequence model)
- Shewanella sp. (strain MR-7): ackA, Acetate kinase (Q0HWE9; by sequence model)
- Shewanella sp. (strain W3-18-1): ackA, Acetate kinase (A1RIH0; by sequence model)
- Shewanella woodyi (strain ATCC 51908 / MS32): ackA, Acetate kinase (B1KJX4; by sequence model)
- Shouchella clausii (strain KSM-K16) (Alkalihalobacillus clausii): ackA, Acetate kinase (Q5WED5; by sequence model)
- Sodalis glossinidius (strain morsitans): ackA, Acetate kinase (Q2NSJ4; by sequence model)
- Solibacter usitatus (strain Ellin6076): ackA, Acetate kinase (Q022T0; by sequence model)
- Staphylococcus aureus (strain COL): ackA, Acetate kinase (Q5HF63; by sequence model)
- Staphylococcus aureus (strain JH1): ackA, Acetate kinase (A6U2H8; by sequence model)
- Staphylococcus aureus (strain JH9): ackA, Acetate kinase (A5ITN4; by sequence model)
- Staphylococcus aureus (strain MRSA252): ackA, Acetate kinase (Q6GFZ6; by sequence model)
- Staphylococcus aureus (strain MSSA476): ackA, Acetate kinase (Q6G8L6; by sequence model)
- Staphylococcus aureus (strain MW2): ackA, Acetate kinase (Q8NW53; by sequence model)
- Staphylococcus aureus (strain Mu3 / ATCC 700698): ackA, Acetate kinase (A7X3E0; by sequence model)
- Staphylococcus aureus (strain Mu50 / ATCC 700699): ackA, Acetate kinase (Q931P6; by sequence model)
- Staphylococcus aureus (strain N315): ackA, Acetate kinase (Q99TF2; by sequence model)
- Staphylococcus aureus (strain NCTC 8325 / PS 47): ackA, Acetate kinase (Q2FXL5; by sequence model)
- Staphylococcus aureus (strain Newman): ackA, Acetate kinase (A6QHP5; by sequence model)
- Staphylococcus aureus (strain USA300 / TCH1516): ackA, Acetate kinase (A8Z2M7; by sequence model)
- Staphylococcus aureus (strain USA300): ackA, Acetate kinase (Q2FG27; by sequence model)
- Staphylococcus aureus (strain bovine RF122 / ET3-1): ackA, Acetate kinase (Q2YTC9; by sequence model)
- Staphylococcus carnosus (strain TM300): ackA, Acetate kinase (B9DN93; by sequence model)
- Staphylococcus epidermidis (strain ATCC 12228 / FDA PCI 1200): ackA, Acetate kinase (Q8CS60; by sequence model)
- Staphylococcus epidermidis (strain ATCC 35984 / DSM 28319 / BCRC 17069 / CCUG 31568 / BM 3577 / RP62A): ackA, Acetate kinase (Q5HNJ4; by sequence model)
- Staphylococcus haemolyticus (strain JCSC1435): ackA, Acetate kinase (Q4L752; by sequence model)
- Staphylococcus saprophyticus subsp. saprophyticus (strain ATCC 15305 / DSM 20229 / NCIMB 8711 / NCTC 7292 / S-41): ackA, Acetate kinase (Q49YE2; by sequence model)
- Streptococcus agalactiae serotype III (strain NEM316): ackA, Acetate kinase (Q8E7I7; by sequence model)
- Streptococcus agalactiae serotype Ia (strain ATCC 27591 / A909 / CDC SS700): ackA, Acetate kinase (Q3K3K1; by sequence model)
- Streptococcus agalactiae serotype V (strain ATCC BAA-611 / 2603 V/R): ackA, Acetate kinase (Q8E231; by sequence model)
- Streptococcus equi subsp. equi (strain 4047): ackA, Acetate kinase (C0M6X6; by sequence model)
- Streptococcus equi subsp. zooepidemicus (strain H70): ackA, Acetate kinase (C0MEF7; by sequence model)
- Streptococcus equi subsp. zooepidemicus (strain MGCS10565): ackA, Acetate kinase (B4U063; by sequence model)
- Streptococcus gordonii (strain Challis / ATCC 35105 / BCRC 15272 / CH1 / DL1 / V288): ackA, Acetate kinase (A8AZH2; by sequence model)
- Streptococcus mutans serotype c (strain ATCC 700610 / UA159): ackA, Acetate kinase (Q8DS57; by sequence model)
- Streptococcus pneumoniae (strain 70585): ackA, Acetate kinase (C1CA89; by sequence model)
- Streptococcus pneumoniae (strain ATCC 700669 / Spain 23F-1): ackA, Acetate kinase (B8ZPA4; by sequence model)
- Streptococcus pneumoniae (strain ATCC BAA-255 / R6): ackA, Acetate kinase (P63414; by sequence model)
- Streptococcus pneumoniae (strain Hungary19A-6): ackA, Acetate kinase (B1I9A0; by sequence model)
- Streptococcus pneumoniae (strain JJA): ackA, Acetate kinase (C1CGX4; by sequence model)
- Streptococcus pneumoniae (strain P1031): ackA, Acetate kinase (C1CMZ0; by sequence model)
- Streptococcus pneumoniae (strain Taiwan19F-14): ackA, Acetate kinase (C1CTV0; by sequence model)
- Streptococcus pneumoniae serotype 19F (strain G54): ackA, Acetate kinase (B5E2W4; by sequence model)
- Streptococcus pneumoniae serotype 2 (strain D39 / NCTC 7466): ackA, Acetate kinase (Q04IC8; by sequence model)
- Streptococcus pneumoniae serotype 4 (strain ATCC BAA-334 / TIGR4): ackA, Acetate kinase (P63413; by sequence model)
- Streptococcus pyogenes serotype M1: ackA, Acetate kinase (P63415; by sequence model)
- Streptococcus pyogenes serotype M12 (strain MGAS2096): ackA, Acetate kinase (Q1JE09; by sequence model)
- Streptococcus pyogenes serotype M12 (strain MGAS9429): ackA, Acetate kinase (Q1JNW6; by sequence model)
- Streptococcus pyogenes serotype M18 (strain MGAS8232): ackA, Acetate kinase (Q8P2X6; by sequence model)
- Streptococcus pyogenes serotype M2 (strain MGAS10270): ackA, Acetate kinase (Q1JJ12; by sequence model)
- Streptococcus pyogenes serotype M28 (strain MGAS6180): ackA, Acetate kinase (Q48VQ0; by sequence model)
- Streptococcus pyogenes serotype M3 (strain ATCC BAA-595 / MGAS315): ackA, Acetate kinase (P0CZ46; by sequence model)
- Streptococcus pyogenes serotype M3 (strain SSI-1): ackA, Acetate kinase (P0CZ47; by sequence model)
- Streptococcus pyogenes serotype M4 (strain MGAS10750): ackA, Acetate kinase (Q1J8W0; by sequence model)
- Streptococcus pyogenes serotype M49 (strain NZ131): ackA, Acetate kinase (B5XJD9; by sequence model)
- Streptococcus pyogenes serotype M5 (strain Manfredo): ackA, Acetate kinase (A2RC62; by sequence model)
- Streptococcus pyogenes serotype M6 (strain ATCC BAA-946 / MGAS10394): ackA, Acetate kinase (Q5XE86; by sequence model)
- Streptococcus suis (strain 05ZYH33): ackA, Acetate kinase (A4VSL6; by sequence model)
- Streptococcus thermophilus (strain ATCC BAA-491 / LMD-9): ackA, Acetate kinase (Q03IL2; by sequence model)
- Streptococcus uberis (strain ATCC BAA-854 / 0140J): ackA, Acetate kinase (B9DT06; by sequence model)
- Streptomyces avermitilis (strain ATCC 31267 / DSM 46492 / JCM 5070 / NBRC 14893 / NCIMB 12804 / NRRL 8165 / MA-4680): ackA, Acetate kinase (Q82JD1; by sequence model)
- Streptomyces coelicolor (strain ATCC BAA-471 / A3(2) / M145): ackA, Acetate kinase (Q9L298; by sequence model)
- Streptomyces griseus subsp. griseus (strain JCM 4626 / CBS 651.72 / NBRC 13350 / KCC S-0626 / ISP 5235): ackA, Acetate kinase (B1W052; by sequence model)
- Stutzerimonas stutzeri (strain A1501) (Pseudomonas stutzeri): ackA, Acetate kinase (A4VIM1; by sequence model)
- Sulfurimonas denitrificans (strain ATCC 33889 / DSM 1251) (Thiomicrospira denitrificans (strain ATCC 33889 / DSM 1251)): ackA, Acetate kinase (Q30UJ4; by sequence model)
- Sulfurovum sp. (strain NBC37-1): ackA, Acetate kinase (A6QBT0; by sequence model)
- Symbiobacterium thermophilum (strain DSM 24528 / JCM 14929 / IAM 14863 / T): ackA, Acetate kinase (Q67L76; by sequence model)
- Synechococcus sp. (strain JA-2-3B'a(2-13)) (Cyanobacteria bacterium Yellowstone B-Prime): ackA, Acetate kinase (Q2JLQ2; by sequence model)
- Synechococcus sp. (strain JA-3-3Ab) (Cyanobacteria bacterium Yellowstone A-Prime): ackA, Acetate kinase (Q2JRF6; by sequence model)
- Synechocystis sp. (strain ATCC 27184 / PCC 6803 / Kazusa): ackA, Acetate kinase (P73162; by sequence model)
- Syntrophobacter fumaroxidans (strain DSM 10017 / MPOB): ackA, Acetate kinase (A0LIB0; by sequence model)
- Syntrophomonas wolfei subsp. wolfei (strain DSM 2245B / Goettingen): ackA, Acetate kinase (Q0AYW5; by sequence model)
- Thermoanaerobacter pseudethanolicus (strain ATCC 33223 / 39E) (Clostridium thermohydrosulfuricum): ackA, Acetate kinase (B0K9Y6; by sequence model)
- Thermoanaerobacterium thermosaccharolyticum (strain ATCC 7956 / DSM 571 / NCIMB 9385 / NCA 3814 / NCTC 13789 / WDCM 00135 / 2032) (Clostridium thermosaccharolyticum): ackA, Acetate kinase (Q59331; by sequence model)
- Thermosipho africanus (strain TCF52B): ackA, Acetate kinase (B7IDH3; by sequence model)
- Thermosipho melanesiensis (strain DSM 12029 / CIP 104789 / BI429): ackA, Acetate kinase (A6LMG9; by sequence model)
- Thermosynechococcus vestitus (strain NIES-2133 / IAM M-273 / BP-1): ackA, Acetate kinase (Q8DGH7; by sequence model)
- Thermotoga petrophila (strain ATCC BAA-488 / DSM 13995 / JCM 10881 / RKU-1): ackA, Acetate kinase (A5IKE7; by sequence model)
- Thermotoga sp. (strain RQ2): ackA, Acetate kinase (B1L9M9; by sequence model)
- Treponema denticola (strain ATCC 35405 / DSM 14222 / CIP 103919 / JCM 8153 / KCTC 15104): ackA, Acetate kinase (Q73P66; by sequence model)
- Treponema pallidum (strain DSM 117211 / Nichols): ackA, Acetate kinase (O83489; by sequence model)
- Treponema pallidum subsp. pallidum (strain SS14): ackA, Acetate kinase (B2S371; by sequence model)
- Trichlorobacter lovleyi (strain ATCC BAA-1151 / DSM 17278 / SZ) (Geobacter lovleyi): ackA, Acetate kinase (B3EB76; by sequence model)
- Trichormus variabilis (strain ATCC 29413 / PCC 7937) (Anabaena variabilis): ackA, Acetate kinase (Q3MFX2; by sequence model)
- Vibrio campbellii (strain ATCC BAA-1116): ackA, Acetate kinase (A7MVE1; by sequence model)
- Vibrio cholerae serotype O1 (strain ATCC 39315 / El Tor Inaba N16961): ackA2, Acetate kinase 2 (Q9KMT5; by sequence model); ackA1, Acetate kinase 1 (Q9KT07; by sequence model)
- Vibrio parahaemolyticus serotype O3:K6 (strain RIMD 2210633): ackA2, Acetate kinase 2 (Q87IJ5; by sequence model); ackA1, Acetate kinase 1 (Q87MZ4; by sequence model)
- Vibrio vulnificus (strain CMCP6): ackA2, Acetate kinase 2 (Q8D7K4; by sequence model); ackA1, Acetate kinase 1 (Q8DAH8; by sequence model)
- Vibrio vulnificus (strain YJ016): ackA2, Acetate kinase 2 (Q7MEL2; by sequence model); ackA1, Acetate kinase 1 (Q7MJM8; by sequence model)
- Wigglesworthia glossinidia brevipalpis: ackA, Acetate kinase (Q8D320; by sequence model)
- Yersinia pestis: ackA, Acetate kinase (Q8ZDJ6; by sequence model)
- Yersinia pestis (strain Pestoides F): ackA, Acetate kinase (A4TM44; by sequence model)
- Yersinia pestis bv. Antiqua (strain Angola): ackA, Acetate kinase (A9R6M9; by sequence model)
- Yersinia pestis bv. Antiqua (strain Antiqua): ackA, Acetate kinase (Q1C6A1; by sequence model)
- Yersinia pestis bv. Antiqua (strain Nepal516): ackA, Acetate kinase (Q1CHP3; by sequence model)
- Yersinia pseudotuberculosis serotype I (strain IP32953): ackA, Acetate kinase (Q668Z0; by sequence model)
- Yersinia pseudotuberculosis serotype IB (strain PB1/+): ackA, Acetate kinase (B2K830; by sequence model)
- Yersinia pseudotuberculosis serotype O:1b (strain IP 31758): ackA, Acetate kinase (A7FGP4; by sequence model)
- Yersinia pseudotuberculosis serotype O:3 (strain YPIII): ackA, Acetate kinase (B1JGK4; by sequence model)

Literature: PMID:11133963, PMID:11716215, PMID:15647264
